A biochemical reaction

Equation:
dGTP + DNA <=> Diphosphate + DNA

Compounds:
  Diphosphate (C00013, H4P2O7)
  DNA (C00039, C10H17O8PR2(C5H8O5PR)n)
  dGTP (C00286, C10H16N5O13P3)

Substrate-product pairs:
  DNA / dGTP (RC02795)

This reaction is deoxyguanosine 5'-triphosphate:DNA deoxynucleotidyltransferase (DNA-directed).
KEGG reaction R00376

Enzymes:
  DNA-directed DNA polymerase (EC 2.7.7.7)
